# CDP-abequose
KEGG compound C01788
Also called: CDP-alpha-D-abequose

[Properties]
- Formula: C15H25N3O14P2
- Exact mass: 533.0812
- Mol weight: 533.32

[Reactions]
- CDP-abequose + alpha-D-Mannosyl-(1->4)-alpha-L-rhamnosyl-(1->3)-alpha-D-galactosyl-diphosphoundecaprenol <=> CDP + alpha-D-Abequosyl-(1->3)-alpha-D-mannosyl-(1->4)-alpha-L-rhamnosyl-(1->3)-alpha-D-galactosyl-diphosphoundecaprenol (R04581, EC 2.4.1.60)
- CDP-4-dehydro-3,6-dideoxy-D-glucose + NADPH + H+ <=> CDP-abequose + NADP+ (R08711, EC 1.1.1.341, 4.2.1.-)
- CDP-abequose + G13155 <=> CDP + G13161 (R12744, EC 2.4.1.382)

[Pathways]
- O-Antigen nucleotide sugar biosynthesis (map00541)
- Metabolic pathways (map01100)
- Biosynthesis of nucleotide sugars (map01250)

[Modules]
- CDP-Abe biosynthesis, Glc-1P => CDP-Abe (M01030)

[Classification]
- Nucleotide sugars [br08020.html] > Monosaccharides vs nucleotides

[Cross-references]
- PubChem: 4916
- NIKKAJI: J1.150.934G
